Pathway figure: Metabolomic and transcriptomic study to understand changes in metabolic and immune responses in steers under heat stress
Paper: Metabolomic and transcriptomic study to understand changes in metabolic and immune responses in steers under heat stress. Jun Sik Eom, et al. Anim Nutr. 2022 Dec;11:87-101. PMC9483736, F5

Caption: Integrated metabolomics pathway diagram of rumen fluid and serum from Jersey steers. The figure combines significantly different metabolic pathways of rumen fluid and serum under moderate temperature period (MTP) and high temperature period (HTP) conditions. The differentially expressed metabolites are illustrated by red or green boxes, which means up-regulated (red box) and down-regulated (green box) metabolite in HTP based on P-value (n = 8/group), respectively.
